Candidate Homo sapiens genes, from OCR of the figure and alias matching: MAPK3, TYRP1, RALGDS, PIK3CG, TAB2, PIK3CD, PAX3, MAP3K7, CASP9, RAF1, TAB1, TGFB2, PAF1, PIK3CB, SMAD7, SMAD5, MAPK12, TGFB3, PIK3CA, ABCB10, BMP6, SMURF1, SMURF2, ACVR2A
Candidate Mus musculus genes, from OCR of the figure and alias matching: Mapk3, Tyrp1, Ralgds, Pik3cg, Tab2, Pik3cd, Pax3, Map3k7, Casp9, Raf1, Tab1, Tgfb2, Paf1, Pik3cb, Smad7, Smad5, Mapk12, Tgfb3, Pik3ca, Abcb10, Bmp6, Smurf1, Smurf2, Acvr2a

Caption: Protein–protein interactions by STITCH. The interactive networks of 17 proteins in the TGF-β signaling pathway and their predicted association with proteins in melanogenesis. The red dashed line circles indicate the proteins in the TGF-β pathway, which directly interact with the melanogenesis proteins. The blue dashed line circles depict the proteins in melanogenesis from the proteomics dataset.
Paper: Evaluation of TILI-2 as an Anti-Tyrosinase, Anti-Oxidative Agent and Its Role in Preventing Melanogenesis Using a Proteomics Approach. Anupong Joompang, et al. Molecules. 2022 May;27(10):3228. PMC9147390, F9
Pathway figure: Evaluation of TILI-2 as an Anti-Tyrosinase, Anti-Oxidative Agent and Its Role in Preventing Melanogenesis Using a Proteomics Approach
